Decreased, size of the ovarian reserve leads to disrupted, ovarian cycle
Key event relationship 2525, AOP-Wiki
Upstream event: Decreased, size of the ovarian reserve
Downstream event: disrupted, ovarian cycle

Taxa (evidence): human, mouse, rat (high)
Life stages: Adult, reproductively mature (high)
Sex: Female (high)

Part of:
- Decreased ALDH1A (RALDH) activity leading to decreased fertility via disrupted meiotic initiation of fetal oogonia (AOP 398)

Description:
Reduced ovarian reserve, meaning the finite pool of primordial follicles containing the immature oocytes, is leading to ovarian cycle irregularities. Cycle irregularities include disturbances of the ovarian cycle like shorter cycle and prolonged estrus and/or ovulation problems like deferred ovulation and anovulation. This KER is considered canonical information.

Evidence collection:
This KER is considered canonical knowledge and supporting literature was sourced from e.g. key review articles from open literature. I.e. evidence was not sourced by systematic literature search strategies.

Biological plausibility:
All primordial follicles are formed during early development (fetal period in humans, perinatally in rodents) and can stay dormant for long periods of time (years in humans, months in rodents). The stock of primordial dormant follicles constitutes the ‘ovarian reserve’. In humans, millions of follicles are formed by mid-gestation (Wallace & Kelsey, 2010). Upon puberty, the hypothalamus-pituitary-ovary (HPO) axis matures enabling the primordial follicles to grow into maturity in a process called folliculogenesis, which serves two functions: i) secretion of steroid hormones that enable pregnancy, and ii) production of mature oocytes that are ovulated for possible fertilization.
Cohorts of primordial follicles continuously enter the growing pool. After puberty, growing antral follicles are recruited for final maturation during each menstrual cycle (estrus cycle in rodents) by gonadotropins secreted from the pituitary gland but only a limited number will reach maturity and ovulate oocytes (typically one in humans and 10-20 in rodents). The majority of follicles never reach maturity and instead die in a process called atresia. Therefore, the ovarian reserve is irreversibly depleted with age. When the reserve is depleted to a level that cannot faithfully maintain steroid production, fertility ceases. In humans, fertility ends in sterility at menopause when less than 1,000 follicles remain (Wallace & Kelsey, 2010).
Regular cycles are considered as an indicator of reproductive health and often used in animal studies as the earliest biomarker to reflect disruption of fertility and ovotoxicity (Hooser et al, 1994). OECD test guidelines 407, 416 and 443 include rodent cyclicity as an endpoint to assess reproductive toxicity (OECD, 2001; OECD, 2008; OECD, 2018). In humans, normal menstrual cycle lasts 28-35 days, and in rodents 4-6 days. When the ovarian reserve is depleted to a critically low level, like naturally during the perimenopausal period in humans, the variability of the cycle length increases with many of the cycles being anovulatory. The lower the ovarian reserve is, the lower the probability of growing follicles to exist at any given time point. Since the growing follicles produce steroid hormones that are essential for cyclicity, the lack of growing follicles leads to disturbances of the HPO axis. Therefore, the lower the ovarian reserve is, the less probable are regular cycles; reflected by regular menstruation in humans (O'Connor et al, 1998; O'Connor et al, 2001).
Supporting evidence exists. Anti-Müllerian hormone (AMH) is a growth factor secreted by growing follicles. Low levels of AMH correlate with longer cycle length (Harris et al, 2021). Other studies have connected AMH or antral follicle count (AFC), another ovarian reserve marker, to shorter cycles (Younis et al, 2020). A systematic review and meta-analysis have revealed in regularly cycling women, a shorter cycle is associated with lower ovarian reserve based on AMH or AFC (Younis et al, 2020). Young women diagnosed with premature ovarian failure have also reported shorter cycles (Guzel et al, 2017). In addition, it is well established in humans that diminishing ovarian reserve leads to perimenopause (a period or irregular cycles) and eventually menopause (complete cessation of cycles).

Empirical evidence:
Stressors that are known to deplete the ovarian reserve include cancer treatments, which kill primordial follicles and disrupt folliculogenesis. Alkylating chemotherapy agents like cyclophosphamide and cisplatin are highly ovotoxic, as well as radiation therapy towards ovaries (Pampanini et al, 2020). Therapies based on high dose alkylators and radiation towards ovaries lead with high likelihood to amenorrhea, infertility and premature ovarian insufficiency in humans due to depletion of ovarian reserve and therefore constitute an indication for clinical fertility preservation (ESHRE_Guideline_Group_on_Female_Fertility_Preservation et al, 2020; Pampanini et al, 2020).
In mice, it has been shown that cisplatin induces primordial follicle loss in a dose-depended manner (Meirow et al, 1999). Cyclophosphamide can accelerate primordial follicle loss in mice and in human ovarian tissue (Kalich-Philosoph et al., 2013; Lande et al., 2017). In human xenografts in mice, the same compound decreased the primordial follicle density(Oktem & Oktay, 2007). These key studies indicate the effect of chemotherapy compounds on the size of the ovarian reserve (Meirow et al, 2010). In treated patients, although there is often no direct information on the size of the ovarian reserve, a rapid decrease of AMH levels has been observed following high risk chemotherapy. Patients receiving chemotherapy have also been shown to have an increased risk of premature ovarian failure. In addition, some studies have shown that the number of healthy follicles is significantly decreased and that of atretic follicles increased in human ovarian tissue following alkylating chemotherapy (Pampanini et al, 2019). These data establish a clear indication of diminished ovarian reserve following chemotherapy. Importantly, chemotherapy compounds also affect the menstrual cycle, with patients experiencing amenorrhea and irregular cycles (Jacobson et al., 2016; Meirow et al., 2010).
Another stressor known to affect the ovarian reserve is smoking. Cigarette smoke contains thousands of chemicals, several of which have been shown to be ovotoxic (Budani & Tiboni, 2017). Mice exposed in vivo to cigarette smoke have significantly fewer primordial follicles compared to the control group (Tuttle et al., 2009). Smoking women display reduced ovarian reserve markers and experience irregular cycles compared to non-smokers of the same age group (El-Nemr et al, 1998; Sharara et al, 1994).
Additional chemical insults affecting the ovarian reserve and causing menstrual cycle irregularities are presented in Table 1. These studies in animal models demonstrate how these chemicals directly target primordial follicles and cause menstrual cycle irregularities. Vinylcyclohexene diepoxide (VCD), metabolite of 4-vinylcyclohexene (VCH), is the most commonly used chemical in these studies and is often used to induce reproductive senescence in model organisms.
Table 1: In vivo studies demonstrating that effects on the KE upstream affect the KE downstream. VCD: vinylcyclohexene diepoxide, VCH: 4-vinylcyclohexene, BPA: bisphenol A, DEHP: bis(2-ethylhexyl) phthalate, B[a]P: Benzo[a]pyrene
Species | Compound | Dose | Duration | Reduced Ovarian Reserve | Ovarian Cycle Irregularities | Reference
Mouse | VCD | 160 mg/kg/day | 15 days | No primordial follicles at the end of exposure | All treated animals exhibited irregular cycles by day 58 | (Mayer et al, 2004)
Mouse | VCD | 160 mg/kg/day | 15 days | No follicles on day 156 | Longer cycles after day 28 | (Lohff et al, 2005)
Rat | VCD | 80 mg/kg/day | 30 days | Reduced number of primordial and primary follicles at the end of exposure | Longer cycles by day 360 | (Mayer et al, 2002)
Mouse | VCD | 160 mg/kg/day | 10 days 20 days | Reduced number of primordial and primary follicles by the end of 10-day exposure, all follicles reduced by the end of the 20-day exposure | Longer cycles on 135.1 ± 6.9 days for 10-day exposure and on 52.0 ± 2.2 days for 20-day exposure | (Lohff et al, 2006)
Rat | VCD | 80 mg/kg/day | 30 days | Reduced number of primordial and primary follicles at the end of exposure | Irregular cycles of adult but not immature rats within the 30-day exposure | (Flaws et al, 1994)
Mouse | VCH | 800 mg/kg/day | 30 days | Reduced number of all follicles on day 30 – primordial and primary more affected, no follicles at day 360 | Acyclicity by day 360 | (Hooser et al, 1994)
Mouse | BPA | 10, 100 μg/kg/day 1, 10 mg/kg/day | 28 days | Reduced number of primordial follicles at the end of exposure | Longer cycles | (Hu et al, 2018)
Mouse | DEHP | 20, 200 mg/kg/day | 10 days | Reduced number of primordial follicles at the end of exposure | Longer cycles within the 10-day exposure | (Hannon et al, 2014)
Rat | B[a]P, DEHP, B[a]P + DEHP | 10 mg/kg/day B[a]P 600 mg/kg/day DEHP | 60 days (on alternate days) | Reduced number of primordial follicles at the end of exposure | Longer cycles within the 60-day exposure | (Xu et al, 2010)

Uncertainties and inconsistencies:
As mentioned, several chemotherapy agents damage ovarian reserve and disrupt folliculogenesis. However, it has been shown that regular menses can resume upon treatment cessation (Jacobson et al, 2016). Therefore, in this case reduced ovarian reserve did not lead to permanent irregularities of ovarian cycle. In a systematic review and meta-analysis investigating the connection between the ovarian reserve and the length of the menstrual cycle, studies are mentioned where reduced ovarian reserve markers did not associate with irregular menstrual cycles (Younis et al, 2020). Several factors affect the impact of chemotherapy on ovarian health in humans, including the age at the treatment, size of ovarian reserve at treatment, and treatment regimen. However, late side effects of chemotherapy often include amenorrhea, premature ovarian insufficiency, and infertility.
Menstrual irregularities can be caused by factors other than reduced ovarian reserve. The most common factor affecting cyclicity is HPO axis dysregulation causing hypothalamic amenorrhea (Berga & Naftolin, 2012). Another example is the contraceptive pill that decreases gonadotropin secretion by the pituitary gland, leading to inhibition of folliculogenesis and amenorrhea. Changes in hormone levels produced by the pituitary gland have also been connected to shorter and anovulatory cycles (Mumford et al., 2012). Another factor affecting cyclicity is the thyroid gland function. Thyroid function disturbances, like hypo and hyperthyroidism have been connected to menstrual disturbances (Koutras, 1997).

Known modulating factors:
The size of the ovarian reserve at the time of stressor exposure is a factor that can affect the response-response relationship of this KER. Therefore, age can also be a modulating factor, as observed in the animal study mentioned in table 1, where even though all treated rats exhibited reduction in the ovarian reserve, irregular cycles were only observed in the adult ones but not the immature ones (Flaws et al., 1994). In addition, chemotherapy effects on fertility tend to be more severe with increasing age due to a smaller ovarian reserve (Jacobson et al, 2016).
Changes in hormones can affect menstrual/estrus cyclicity, without being connected to the size of the ovarian reserve. For instance, experiencing stress has been shown to affect the hypothalamus-pituitary-adrenal axis (HPA) activity. A high body mass index (BMI) has been shown to affect sex hormone-binding globulin (SHBG), free androgen index (FAI), testosterone, and insulin levels. Smoking, although it can also affect the reserve, can cause hypoestrogenism. Therefore, stress, obesity and smoking can affect menstrual cyclicity and influence the response-response relationship of this KER (Bae et al, 2018).

Quantitative understanding:
poor

Time scale:
The timescale at which disruption in cyclicity occurs depends on the type of follicles that are affected, size of the reserve at the time of insult, and the extent of the damage. When a stressor targets selectively the ovarian reserve, it might take months (or years in humans) for the disruptions in cyclicity to be observed (Hoyer & Sipes, 1996). This delay was evident in some of the animal studies mentioned in Table 1 (Hooser et al., 1994; Lohff et al., 2006; Mayer et al., 2002).

Feedback loops:
HPO axis regulates estrus/menstrual cycle, and is based on positive and negative feedback loops by ovarian steroids and peptide hormones, and hormones released by the hypothalamus and pituitary gland.

Taxonomic applicability:
Applicable for (mammalian) females during postnatal life. Although diminished ovary reserve was caused by disruption during fetal development, the link between reduced ovary reserve and irregular cycling occurs postnatally during reproductive ages.

References:
Bae J, Park SU, Kwon JW (2018) Factors associated with menstrual cycle irregularity and menopause. BMC Womens Health 18: 36
Berga S, Naftolin F (2012) Neuroendocrine control of ovulation. Gynecol Endocrinol 28 Suppl 1: 9-13
Budani MC, Tiboni GM (2017) Ovotoxicity of cigarette smoke: A systematic review of the literature. Reprod Toxicol 72: 164-181
El-Nemr A, Al-Shawaf T, Sabatini L, Wilson C, Lower AM, Grudzinskas JG (1998) Effect of smoking on ovarian reserve and ovarian stimulation in in-vitro fertilization and embryo transfer. Hum Reprod 13: 2192-2198
ESHRE_Guideline_Group_on_Female_Fertility_Preservation, Anderson RA, Amant F, Braat D, D'Angelo A, de Sousa Lopes SMC, Demeestere I, Dwek S, Frith L, Lambertini M, Maslin C, Moura-Ramos M, Nogueira D, Rodriguez-Wallberg K, Vermeulen N (2020) ESHRE guideline: female fertility preservation Hum Reprod Update 2020: hoaa052
Flaws JA, Doerr JK, Sipes IG, Hoyer PB (1994) Destruction of preantral follicles in adult rats by 4-vinyl-1-cyclohexene diepoxide. Reprod Toxicol 8: 509-514
Guzel Y, Aba YA, Yakin K, Oktem O (2017) Menstrual cycle characteristics of young females with occult primary ovarian insufficiency at initial diagnosis and one-year follow-up with serum amh level and antral follicle count. PLoS One 12: e0188334
Hannon PR, Peretz J, Flaws JA (2014) Daily exposure to Di(2-ethylhexyl) phthalate alters estrous cyclicity and accelerates primordial follicle recruitment potentially via dysregulation of the phosphatidylinositol 3-kinase signaling pathway in adult mice. Biol Reprod 90: 136
Harris BS, Steiner AZ, Jukic AM (2021) Ovarian Reserve Biomarkers and Menstrual Cycle Length in a Prospective Cohort Study. J Clin Endocrinol Metab 106: e3748-e3759
Hooser SB, Douds DP, DeMerell DG, Hoyer PB, Sipes IG (1994) Long-term ovarian and gonadotropin changes in mice exposed to 4-vinylcyclohexene. Reprod Toxicol 8: 315-323
Hoyer PB, Sipes IG (1996) Assessment of follicle destruction in chemical-induced ovarian toxicity. Annu Rev Pharmacol Toxicol 36: 307-331
Hu Y, Yuan DZ, Wu Y, Yu LL, Xu LZ, Yue LM, Liu L, Xu WM, Qiao XY, Zeng RJ, Yang ZL, Yin WY, Ma YX, Nie Y (2018) Bisphenol A Initiates Excessive Premature Activation of Primordial Follicles in Mouse Ovaries via the PTEN Signaling Pathway. Reprod Sci 25: 609-620
Jacobson MH, Mertens AC, Spencer JB, Manatunga AK, Howards PP (2016) Menses resumption after cancer treatment-induced amenorrhea occurs early or not at all. Fertil Steril 105: 765-772
Kalich-Philosoph, L., Roness, H., Carmely, A., Fishel-Bartal, M., Ligumsky, H., Paglin, S., Wolf, I., Kanety, H., Sredni, B., & Meirow, D. (2013). Cyclophosphamide triggers follicle activation and "burnout "; AS101 prevents follicle loss and preserves fertility. Science Translational Medicine, 5(185).
Koutras, D. A. (1997). Disturbances of menstruation in thyroid disease. Annals of the New York Academy of Sciences, 816, 280–284.
Lande, Y., Fisch, B., Tsur, A., Farhi, J., Prag-Rosenberg, R., Ben-Haroush, A., Kessler-Icekson, G., Zahalka, M. A., Ludeman, S. M., & Abir, R. (2017). Short-term exposure of human ovarian follicles to cyclophosphamide metabolites seems to promote follicular activation in vitro. Reproductive BioMedicine Online, 34(1), 104–114.
Lohff JC, Christian PJ, Marion SL, Arrandale A, Hoyer PB (2005) Characterization of cyclicity and hormonal profile with impending ovarian failure in a novel chemical-induced mouse model of perimenopause. Comp Med 55: 523-527
Lohff JC, Christian PJ, Marion SL, Hoyer PB (2006) Effect of duration of dosing on onset of ovarian failure in a chemical-induced mouse model of perimenopause. Menopause 13: 482-488
Mayer LP, Devine PJ, Dyer CA, Hoyer PB (2004) The follicle-deplete mouse ovary produces androgen. Biol Reprod 71: 130-138
Mayer LP, Pearsall NA, Christian PJ, Devine PJ, Payne CM, McCuskey MK, Marion SL, Sipes IG, Hoyer PB (2002) Long-term effects of ovarian follicular depletion in rats by 4-vinylcyclohexene diepoxide. Reprod Toxicol 16: 775-781
Meirow D, Biederman H, Anderson RA, Wallace WHB (2010) Toxicity of chemotherapy and radiation on female reproduction. Clin Obstet Gynecol 53: 727-739
Meirow D, Lewis H, Nugent D, Epstein M (1999) Subclinical depletion of primordial follicular reserve in mice treated with cyclophosphamide: clinical importance and proposed accurate investigative tool. Hum Reprod 14: 1903-1907
Mumford, S. L., Steiner, A. Z., Pollack, A. Z., Perkins, N. J., Filiberto, A. C., Albert, P. S., Mattison, D. R., Wactawski-Wende, J., & Schisterman, E. F. (2012). The utility of menstrual cycle length as an indicator of cumulative hormonal exposure. Journal of Clinical Endocrinology and Metabolism, 97(10).
O'Connor KA, Holman DJ, Wood JW (1998) Declining fecundity and ovarian ageing in natural fertility populations. Maturitas 30: 127-136
O'Connor KA, Holman DJ, Wood JW (2001) Menstrual cycle variability and the perimenopause. Am J Hum Biol 13: 465-478
OECD. (2001) Test No. 416: Two-Generation Reproduction Toxicity, OECD Guidelines for the Testing of Chemicals, Section 4. OECD Publishing, Paris.
OECD. (2008) Test No. 407: Repeated Dose 28-day Oral Toxicity Study in Rodents. OECD Publishing, Paris.
OECD. (2018) Test No. 443: Extended One-Generation Reproductive Toxicity Study, OECD Guidelines for the Testing of Chemicals, Section 4. OECD Publishing, Paris.
Oktem O, Oktay K (2007) A novel ovarian xenografting model to characterize the impact of chemotherapy agents on human primordial follicle reserve. Cancer Res 67: 10159-10162
Pampanini V, Hassan J, Oliver E, Stukenborg JB, Damdimopoulou P, Jahnukainen K (2020) Fertility Preservation for Prepubertal Patients at Risk of Infertility: Present Status and Future Perspectives. Horm Res Paediatr 93: 599-608
Pampanini V, Wagner M, Asadi-Azarbaijani B, Oskam IC, Sheikhi M, Sjödin MOD, Lindberg J, Hovatta O, Sahlin L, Björvang RD, Otala M, Damdimopoulou P, Jahnukainen K (2019) Impact of first-line cancer treatment on the follicle quality in cryopreserved ovarian samples from girls and young women. Hum Reprod 34: 1674-1685
Sharara FI, Beatse SN, Leonardi MR, Navot D, Scott Jr RT (1994) Cigarette smoking accelerates the development of diminished ovarian reserve as evidenced by the clomiphene citrate challenge test. Fertil Steril 62: 257-262
Tuttle AM, Stämpfli M, Foster WG (2009) Cigarette smoke causes follicle loss in mice ovaries at concentrations representative of human exposure. Hum Reprod 24: 1452-1459
Wallace WHB, Kelsey TW (2010) Human ovarian reserve from conception to the menopause. PLoS One 5: e8772
Windham GC, Elkin EP, Swan SH, Waller KO, Fenster L (1999) Cigarette smoking and effects on menstrual function. Obstet Gynecol 93: 59-65
Xu C, Chen JA, Qiu Z, Zhao Q, Luo J, Yang L, Zeng H, Huang Y, Zhang L, Cao J, Shu W (2010) Ovotoxicity and PPAR-mediated aromatase downregulation in female Sprague-Dawley rats following combined oral exposure to benzo[a]pyrene and di-(2-ethylhexyl) phthalate. Toxicol Lett 199: 323-332
Younis JS, Iskander R, Fauser BMJM, Izhaki I (2020) Does an association exist between menstrual cycle length within the normal range and ovarian reserve biomarkers during the reproductive years? A systematic review and meta-analysis. Hum Reprod Update 26: 904-928